MNXR163293: Zeaxanthin hydroxylase (caloxanthin forming)

Reaction: Caloxanthin + NADP(+) + H2O = all-trans-zeaxanthin + O2 + NADPH
Not balanced or not checked.
Compounds:
- Caloxanthin (MNXM1092641; biggM:calxan)
- NADP(+) (MNXM5; chebi:58349), C21H25N7O17P3, charge -3, SMILES NC(=O)C1=CC=C[N+]([C@@H]2O[C@H](COP(=O)([O-])OP(=O)([O-])OC[C@H]3O[C@@H](N4C=NC5=C4N=CN=C5N)[C@H](OP(=O)([O-])[O-])[C@@H]3O)[C@@H](O)[C@H]2O)=C1
- H2O (WATER; mnx:WATER), H2O, charge 0, SMILES [H]O[H]
- all-trans-zeaxanthin (MNXM1364630; chebi:27547), C40H56O2, charge 0, SMILES CC1=C(/C=C/C(C)=C/C=C/C(C)=C/C=C/C=C(C)/C=C/C=C(C)/C=C/C2=C(C)C[C@@H](O)CC2(C)C)C(C)(C)C[C@H](O)C1
- O2 (MNXM735438; chebi:15379), O2, charge 0, SMILES O=O
- NADPH (MNXM738702; chebi:57783), C21H26N7O17P3, charge -4, SMILES NC(=O)C1=CN([C@@H]2O[C@H](COP(=O)([O-])OP(=O)([O-])OC[C@H]3O[C@@H](N4C=NC5=C4N=CN=C5N)[C@H](OP(=O)([O-])[O-])[C@@H]3O)[C@@H](O)[C@H]2O)C=CC1

The same reaction in each source database:
- BiGG ZXANHX (Zeaxanthin hydroxylase (caloxanthin forming)): H2O H2O + Nicotinamide adenine dinucleotide phosphate + Caloxanthin = H+ + Nicotinamide adenine dinucleotide phosphate - reduced + O2 O2 + Zeaxanthin
